Enzyme: PRKAA1 (protein kinase AMP-activated catalytic subunit alpha 1)
Species: Homo sapiens
Database: iPTMnet

Substrates (phosphorylation sites) (48):
- ACACA (acetyl-CoA carboxylase alpha): S1201 (HPRD); S80 (HPRD); S22 (HPRD); S117 (HPRD); S1238 (HPRD); PMID 2900138, 7907095, 18212344, 18669648, 18707149, 18767875, 19651622, 20068231, 20166139, 11052978
- CFTR (CF transmembrane conductance regulator): S768 (neXtProt); S737 (SIGNOR); S768 (SIGNOR); PMID 19419994, 19095655
- CRTC2 (CREB regulated transcription coactivator 2): S170 (SIGNOR); PMID 21892142
- CRY1 (cryptochrome circadian regulator 1): S71 (SIGNOR); PMID 21892142
- CTBP1 (C-terminal binding protein 1): S158 (SIGNOR); PMID 23291169
- DNM1L (dynamin 1L): S637 (RLIMS-P); PMID 23979843
- EEF2K (eukaryotic elongation factor 2 kinase): S366 (HPRD); S398 (HPRD); S78 (HPRD); S398 (neXtProt); S398 (SIGNOR); PMID 11171059, 11500364, 14709557, 15024086, 22669845
- EP300 (EP300 lysine acetyltransferase): S89 (SIGNOR); PMID 21940946
- FANCA (FA complementation group A): S347 (RLIMS-P); PMID 27449087
- FOXO3 (forkhead box O3): S399 (SIGNOR); S413 (SIGNOR); S555 (SIGNOR); S588 (SIGNOR); S626 (SIGNOR); T179 (SIGNOR); PMID 17711846
- GFPT1 (glutamine--fructose-6-phosphate transaminase 1): S242 (SIGNOR); S261 (SIGNOR); PMID 19170765, 17941647
- GLI1 (GLI family zinc finger 1): S102 (SIGNOR); S408 (SIGNOR); T1074 (SIGNOR); PMID 26190112
- GRIK2 (glutamate ionotropic receptor kainate type subunit 2): S715 (HPRD); PMID 8094892, 8163463
- GYS2 (glycogen synthase 2): S8 (neXtProt); PMID 22233421
- HDAC5 (histone deacetylase 5): S259 (neXtProt); S498 (neXtProt); S259 (SIGNOR); S498 (SIGNOR); PMID 18184930, 21892142
- HDAC7 (histone deacetylase 7): S155 (SIGNOR); S358 (SIGNOR); PMID 21892142
- HNF4A (hepatocyte nuclear factor 4 alpha): S303 (SIGNOR); PMID 12740371
- KLC2 (kinesin light chain 2): S539 (neXtProt); S581 (neXtProt); S582 (SIGNOR); PMID 21436401, 21725060
- KPNA2 (karyopherin subunit alpha 2): S105 (SIGNOR); PMID 15342649
- LIPE (lipase E, hormone sensitive type): S855 (SIGNOR); PMID 9636039
- MAPT (microtubule associated protein tau): S255 (neXtProt); S355 (neXtProt); S396 (neXtProt); PMID 21204788, 23583109
- MFF (mitochondrial fission factor): S155 (SIGNOR); S172 (SIGNOR); PMID 26816379
- MTOR (mechanistic target of rapamycin kinase): T2446 (HPRD); PMID 14970221
- NME1 (NME/NM23 nucleoside diphosphate kinase 1): S122 (RLIMS-P); S144 (RLIMS-P); PMID 16847342, 17135357
- NOS3 (nitric oxide synthase 3): S633 (neXtProt); S1177 (SIGNOR); T495 (SIGNOR); PMID 19131647, 18303014, 24379783
- NR2C2 (nuclear receptor subfamily 2 group C member 2): S351 (SIGNOR); PMID 21478464
- PFKFB2 (6-phosphofructo-2-kinase/fructose-2,6-biphosphatase 2): S466 (HPRD); S466 (neXtProt); S466 (SIGNOR); PMID 12853467, 17924679, 18669648, 18767875, 19413330, 19651622, 20068231, 11069105
- PFKFB3 (6-phosphofructo-2-kinase/fructose-2,6-biphosphatase 3): S461 (neXtProt); S461 (SIGNOR); PMID 12065600
- PIAS1 (protein inhibitor of activated STAT 1): S510 (SIGNOR); PMID 27256105
- POU2F1 (POU class 2 homeobox 1): S385 (SIGNOR); PMID 1684878, 9368058
- PPARGC1A (PPARG coactivator 1 alpha): T178 (SIGNOR); PMID 17609368
- PRKAB1 (protein kinase AMP-activated non-catalytic subunit beta 1): S108 (SIGNOR); PMID 17728241
- PRKCQ (protein kinase C theta): T538 (neXtProt); PMID 22330070
- PRPS1 (phosphoribosyl pyrophosphate synthetase 1): S180 (SIGNOR); PMID 29074724
- PRPS2 (phosphoribosyl pyrophosphate synthetase 2): S180 (SIGNOR); PMID 29074724
- RAF1 (Raf-1 proto-oncogene, serine/threonine kinase): S621 (HPRD); S621 (neXtProt); S259 (SIGNOR); S621 (SIGNOR); PMID 11971957, 19007248, 19651622, 20068231, 20166139, 9091312, 9710607
- RB1 (RB transcriptional corepressor 1): S811 (SIGNOR); PMID 19217427
- RRN3 (RNA polymerase I transcription factor RRN3): S635 (SIGNOR); PMID 19815529
- SLC12A1 (solute carrier family 12 member 1): S122 (neXtProt); PMID 17341212
- SLC12A2 (solute carrier family 12 member 2): S77 (RLIMS-P); PMID 24702155
- SNAI1 (snail family transcriptional repressor 1): S92 (SIGNOR); PMID 19923321
- SYN1 (synapsin I): S9 (SIGNOR); PMID 10880969
- TBC1D1 (TBC1 domain family member 1): S237 (neXtProt); S237 (SIGNOR); PMID 20837646, 17995453
- TET2 (tet methylcytosine dioxygenase 2): S99 (SIGNOR); PMID 30022161
- TNNI3 (troponin I3, cardiac type): S150 (neXtProt); S23 (neXtProt); S24 (neXtProt); PMID 22456184
- TP53 (tumor protein p53): S15 (SIGNOR); PMID 15866171
- ULK1 (unc-51 like autophagy activating kinase 1): S317 (neXtProt); PMID 21258367, 23372762
- ZNF692 (zinc finger protein 692): S470 (SIGNOR); PMID 17097062
